MNXR198178: reaction in the MetaNetX namespace

Reaction: ergothioneine (thione form) + H(+) = trimethylamine + Thiourocanic acid
Mass and charge balanced.

The same reaction in each source database:
- KEGG R04877: Ergothioneine <=> Thiourocanic acid + Trimethylamine
